Olfr578 (MGI:MGI:3030412)
GO-CAM causal activity model. Organism: Mus musculus.

Annotated activities:
- Or51g1 acts causally upstream of or within sensory perception of smell [PMID 14611657]
- Or51g1 acts causally upstream of or within G protein-coupled receptor signaling pathway [PMID 14611657]
- Or51g1 has olfactory receptor activity [PMID 14611657]
Other statements:
- Or51g1 (located in membrane) [PMID 14611657]